MNXR174760: monosaccharide-transporting ATPase

Reaction: N-acetyl-alpha-neuraminate [side 1] + H(+) [side 1] + ADP [side 1] + phosphate [side 1] = N-acetyl-alpha-neuraminate [side 2] + ATP [side 1] + H2O [side 1]
Mass and charge balanced. Transport between compartments.
EC numbers: 3.6.3.17 (Transferred entry: 7.5.2.8)

The same reaction in each source database:
- ModelSEED rxn18438 (monosaccharide-transporting ATPase; 3.6.3.17-RXN.ce.metaexp.CPD0-1122_CPD0-1122; ATP phosphohydrolase (monosaccharide-importing)): H2O [inside] + ATP [inside] + N-Acetyl-alpha-neuraminate [outside] = ADP [inside] + Phosphate [inside] + H+ [inside] + N-Acetyl-alpha-neuraminate [inside]
